Sulfadiazine (JAN/USP/INN)
KEGG drug D00587
Also called: Sulfapyrimidine

## Properties
Formula: C10H10N4O2S
Exact mass: 250.0524
Mol weight: 250.28

## Efficacy
Antibacterial, Folic acid biosynthesis inhibitor

## Diseases
Chancroid
Trachoma
Nocardiosis
Toxoplasmosis encephalitis
Malaria
Meningococcal meningitis

## Targets
dihydropteroate synthase

## Pathways of the targets
Folate biosynthesis (ko00790)

## Class
Antibacterial
DG01787  Sulfonamide antibacterial
DG01785  Intermediate-acting sulfonamide

## Classification
Anatomical Therapeutic Chemical (ATC) classification > J ANTIINFECTIVES FOR SYSTEMIC USE > J01 ANTIBACTERIALS FOR SYSTEMIC USE > J01E SULFONAMIDES AND TRIMETHOPRIM > J01EC Intermediate-acting sulfonamides > J01EC02 Sulfadiazine
USP drug classification > Antibacterials > Sulfonamides > Sulfadiazine
Classification of Japanese OTC drugs > Agents for integumentary system > 54 Disinfectants (incl. special bandages)
Classification of Japanese OTC drugs > Agents for integumentary system > 56 Purulent skin remedies
Risk category of Japanese OTC drugs > Second-class OTC drugs > Inorganic and organic chemicals > Sulfadiazine
Drug groups > Antibacterial > DG01787  Sulfonamide antibacterial > DG01785  Intermediate-acting sulfonamide > DG00599  Sulfadiazine
Antimicrobials > Antibacterials > Folic acid biosynthesis inhibitor > Intermediate-acting sulfonamide

## Comment
Same as: C07658
ATC code: J01EC02
Chemical structure group: DG00599
Product (DG00599): D00587<US> D00433<JP/US>

## Cross-references
CAS: 68-35-9
PubChem: 7847653
ChEBI: 9328
LigandBox: D00587
NIKKAJI: J1.418D
